MNXR200248: reaction in the MetaNetX namespace

Reaction: a [CorI non-ribosomal peptide synthase/polyketide synthase hybrid protein] + glycyl-5'-AMP = glycyl-[CorI NRPS/PKS] + H(+) + AMP
Mass and charge balanced.
Compounds:
- a [CorI non-ribosomal peptide synthase/polyketide synthase hybrid protein] (MNXM1562801; metacycM:CorI-NRPS-PKS), C14H25N3O8PS*2, charge -1, SMILES [*]N[C@@H](COP(=O)([O-])OCC(C)(C)[C@@H](O)C(=O)NCCC(=O)NCCS)C([*])=O
- glycyl-5'-AMP (MNXM18249; chebi:42626), C12H17N6O8P, charge 0, SMILES NC1=NC=NC2=C1N=CN2[C@@H]1O[C@H](COP(=O)([O-])OC(=O)C[NH3+])[C@@H](O)[C@H]1O
- glycyl-[CorI NRPS/PKS] (MNXM1562897; metacycM:Glycyl-CorI), C16H29N4O9PS*2, charge 0, SMILES [*]N[C@@H](COP(=O)([O-])OCC(C)(C)[C@@H](O)C(=O)NCCC(=O)NCCSC(=O)C[NH3+])C([*])=O
- H(+) (MNXM1; mnx:PROTON), H, charge 1, SMILES [H+]
- AMP (MNXM728294; chebi:456215), C10H12N5O7P, charge -2, SMILES NC1=NC=NC2=C1N=CN2[C@@H]1O[C@H](COP(=O)([O-])[O-])[C@@H](O)[C@H]1O

The same reaction in each source database:
- MetaCyc RXN-23742: (glycyl)adenylate + a [CorI non-ribosomal peptide synthase/polyketide synthase hybrid protein] => glycyl-[CorI NRPS/PKS] + AMP
